# NXF3
Type: protein
Organism: Homo sapiens
Identifier: Q9H4D5
Protein name: Nuclear RNA export factor 3

Targets:
NXF3 is a component of NXF3-NXT1 mRNA nuclear export factor complex (complex). PMID 23754955
NXF3 is a component of NXF3-NXT2 mRNA nuclear export factor complex (complex). PMID 23754955